Aripiprazole
Gallus gallus, Comparative Toxicogenomics Database, MeSH D000068180

Aripiprazole results in decreased expression of mRNA:
- BRE (PMID 38906509)

Aripiprazole results in increased expression of protein:
- CASP3 (PMID 38906509)

Aripiprazole results in decreased expression of protein:
- PCNA (PMID 38906509)

Effects on cell and tissue processes:
- Aripiprazole results in increased apoptotic process, in Embryo, Nonmammalian (PMID 38906509)
- Aripiprazole results in decreased neural tube closure, in Embryo, Nonmammalian (PMID 38906509)
- [Aripiprazole results in decreased neural tube development] which results in decreased neural tube closure, in Embryo, Nonmammalian (PMID 38906509)
- Aripiprazole results in decreased neural tube development, in Embryo, Nonmammalian (PMID 38906509)
